# RUNX3 (RUNX family transcription factor 3)

Organism: Homo sapiens
Source: PhosphoSitePlus regulatory sites

Modified sites with a known effect (16):
- K94 ubiquitylation: KTLPVAFkVVALGDV | domain Runt | function: protein degradation; intracellular localization | process: transcription, inhibited | note: nuclear export | PMID 19808967
- K94 acetylation: KTLPVAFkVVALGDV | domain Runt | function: molecular association, regulation | process: apoptosis, induced; transcription, induced; signaling pathway regulation | protein binding: BRD2 (induced) | note: induces p14-p53 pathway | PMID 24229708
- K129 dimethylation: RNASAVMkNQVARFN | domain Runt | function: molecular association, regulation | process: cell cycle regulation; carcinogenesis, induced; cell growth, induced; transcription, inhibited | protein binding: CBFB (disrupted); p300 (disrupted) | PMID 33116296
- K148 ubiquitylation: VGRSGRGkSFTLTIT | domain Runt | function: protein degradation; intracellular localization | process: transcription, inhibited | note: nuclear export | PMID 19808967
- S149 phosphorylation: GRSGRGKsFTLTITV | domain Runt | function: protein stabilization; intracellular localization | process: cell cycle regulation; transcription, altered | PMID 18767071
- T151 phosphorylation: SGRGKSFtLTITVFT | domain Runt | function: protein stabilization; intracellular localization | process: cell cycle regulation; transcription, altered | PMID 18767071
- T153 phosphorylation: RGKSFTLtITVFTNP | domain Runt | function: protein stabilization; intracellular localization | process: cell cycle regulation; transcription, altered | PMID 18767071
- T155 phosphorylation: KSFTLTItVFTNPTQ | domain Runt | function: protein stabilization; intracellular localization | process: cell cycle regulation; transcription, altered | PMID 18767071
- K171 acetylation: ATYHRAIkVTVDGPR | domain Runt | function: molecular association, regulation | process: apoptosis, induced; transcription, induced; signaling pathway regulation | protein binding: BRD2 (induced) | note: induces p14-p53 pathway | PMID 24229708
- K171 dimethylation: ATYHRAIkVTVDGPR | domain Runt | function: molecular association, regulation | process: cell cycle regulation; carcinogenesis, induced; cell growth, induced; transcription, inhibited | protein binding: CBFB (disrupted); p300 (disrupted) | PMID 33116296
- T173 phosphorylation: YHRAIKVtVDGPREP | domain Runt | function: molecular association, regulation | process: cell cycle regulation; transcription, induced | other binding: DNA (disrupted) | note: regulating mitotic entry | PMID 27217562
- T209 phosphorylation: ERLRMRVtPSTPSPR | function: protein degradation; molecular association, regulation; ubiquitination; intracellular localization; activity, inhibited | process: carcinogenesis, induced; cell growth, induced; transcription, altered | protein binding: HSP90A (induced); HSC70 (induced); ANXA2 (induced); PIN1 (induced); hnRNP A1 (induced) | PMID 22580604; 26898755; 34253860
- T212 phosphorylation: RMRVTPStPSPRGSL | function: protein degradation; molecular association, regulation; ubiquitination; activity, inhibited | process: carcinogenesis, induced | protein binding: PIN1 (induced) | note: The downstream effects occur in the presence of PIN1 | PMID 22580604
- S214 phosphorylation: RVTPSTPsPRGSLST | function: protein degradation; molecular association, regulation; ubiquitination; activity, inhibited | process: carcinogenesis, induced | protein binding: PIN1 (induced) | note: The downstream effects occur in the presence of PIN1 | PMID 22580604
- T231 phosphorylation: HFSSQPQtPIQGTSE | function: protein degradation; molecular association, regulation; ubiquitination; activity, inhibited | process: carcinogenesis, induced | protein binding: PIN1 (induced) | note: The downstream effects occur in the presence of PIN1 | PMID 22580604
- S356 phosphorylation: SSSGGDRsPTRMLAS | domain RunxI | function: protein degradation; ubiquitination | process: transcription, altered | note: degradation by cyclin D1 | PMID 19351720

Protein type: DNA-binding; Transcription factor
UniProt: Q13761
